enviPath rule Nitroso > Hydroxylamine: [#6:3]-[#7;v3:2]=[O:1]>>[#6:3]-[#7;v3:2]-[#8:1]

[#6:3]-[#7;v3:2]=[O:1]
[#6:3]-[#7;v3:2]-[#8:1]